Relations of Homo sapiens IMMP2L in Comparative Toxicogenomics Database, through Pathway Commons
Gene-to-gene relations here were derived automatically, often by joining two papers through a shared chemical. They need not mean that one gene acts on the other.

IMMP2L has its state changed by AQP7 [PMID 11972053, 32406909]; AQP9 [PMID 11972053, 19341753, 32406909]; AS3MT [PMID 28537708, 32406909]; CTSL [PMID 23968587, 32406909]; GSTO1 [PMID 16930657, 32406909]; PNP [PMID 12928150, 19248796, 32406909]; SLCO1B1 [PMID 16479312, 32406909].
IMMP2L is affected by 2,2',5,5'-tetrachlorobiphenyl [PMID 36804509]; 3-chloropropane-1,2-diol [PMID 35690182]; AM-251 [PMID 16500647]; Aflatoxin B2 alpha [PMID 30157460]; CGP 52608 [PMID 28238834]; Lasiocarpine [PMID 32234424, 35690182]; N-Nitrosopyrrolidine [PMID 32234424, 35690182]; O-methyleugenol [PMID 32234424, 35690182]; aflatoxin B1 [PMID 19770486, 20106945, 21641981, 27153756, 32234424, 33354967 and 1 more]; all-trans-retinoic acid [PMID 33167477]; aristolochic acid A [PMID 33212167]; arsenite(3-) [PMID 32406909]; benzo[a]pyrene [PMID 19770486, 20064835, 20106945, 20713471, 21569818, 21632981 and 8 more]; benzo[a]pyrene diol epoxide I [PMID 26238291]; benzo[e]pyrene [PMID 30157460]; bis(2-chloroethyl) sulfide [PMID 25102026]; bisphenol A [PMID 31601247]; carbamazepine [PMID 25979313]; cisplatin [PMID 25270620, 27392435, 27594783]; copper(II) sulfate [PMID 19549813]; ethyl methanesulfonate [PMID 23649840]; formaldehyde [PMID 23649840]; irinotecan [PMID 18927307]; methapyrilene [PMID 30157460]; methyl methanesulfonate [PMID 23649840].
IMMP2L is affected by methylmercury chloride [PMID 28001369]; ozone [PMID 35430440]; perfluorooctanoic acid [PMID 35690182]; urethane [PMID 28818685].
IMMP2L is in a complex with G3BP1; RORA.